conserved hypothetical protein (PA2289)

Organism: Pseudomonas aeruginosa PAO1
Location: Outer Membrane
General function: transport
Specific function: receptor activity, transporter activity

Gene Ontology
Component: membrane
Function: receptor activity; transporter activity
Process: transport